CSNK1D: pathway-derived functional interactions
Reactome functional interaction network. Organism: Homo sapiens.

- CSNK1D acts on [activation, catalysis, inhibition, same complex] GSK3B.
- CSNK1D acts on [activation, catalysis, same complex] APC, CTNNB1.
- CSNK1D acts on [activation, same complex, shared input] BYSL, FAU, LTV1, PNO1, RIOK1, RIOK2, RPP14, RPP21, RPP25, RPP30, RPP38, RPP40, RPS10, RPS11, RPS12, RPS13, RPS14, RPS15, RPS15A, RPS16, RPS17, RPS18, RPS19, RPS2, RPS20, RPS21, RPS23, RPS24, RPS25, RPS26, RPS27, RPS27A, RPS28, RPS29, RPS3, RPS3A, RPS4X, RPS4Y1, RPS5, RPS6, RPS7, RPS8, RPS9, RPSA, TSR1.
- CSNK1D acts on [activation, same complex] YWHAE, YWHAG.
- CSNK1D acts on [activation, shared input] RIOK3.
- CSNK1D acts on [activation] FOXO1, GLI2, SFN, TP53, YWHAB, YWHAH, YWHAQ, YWHAZ.
- CSNK1D acts on [catalysis, same complex] APC2, PPP2CB, PPP2R5A, PPP2R5B, PPP2R5C, PPP2R5D, PPP2R5E.
- CSNK1D acts on [catalysis] AREG, CD59, CNIH1, CNIH2, CNIH3, COL7A1, CTSC, CTSZ, F5, F8, FOLR1, GOLGA2, GORASP1, GOSR2, GRIA1, LMAN1, MCFD2, RAB1A, RAB8A, SEC13, SEC22B, SEC23A, SEC23IP, SEC24A, SEC24B, SEC24C, SEC24D, SEC31A, SERPINA1, STX5, TGFA, TMED10, TMED2, TRAPPC1, TRAPPC10, TRAPPC2L, TRAPPC3, TRAPPC4, TRAPPC5, TRAPPC6A, TRAPPC6B, TRAPPC9, USO1.
- CSNK1D acts on and is acted on by [activation, catalysis, same complex, shared input] NOB1.
- CSNK1D acts on and is inhibited (-) by [activation, catalysis, inhibition, same complex] AXIN1.
- CSNK1D acts on and is inhibited (-) by [activation, inhibition] DVL1, DVL2, DVL3, FZD5, GSK3A, LRP6, WNT3A.
- CSNK1D acts on and is inhibited (-) by [catalysis, inhibition] ARR3, ARRB1, ARRB2, SAG.
- CSNK1D is acted on by [activation] CSNK2A1, CSNK2B, SEPTIN2.
- CSNK1D is acted on by [catalysis, same complex, shared input] PLK1.
- CSNK1D is acted on by [expression control] NR3C1.
- CSNK1D is functionally linked, without direction, to [activation, inhibition] CSNK2A2.
- CSNK1D is functionally linked, without direction, to [same complex, same reaction] PRKACA.
- CSNK1D is functionally linked, without direction, to [same complex, shared input] AHI1, AJUBA, B9D1, B9D2, BMAL1, BORA, BTRC, C2CD3, CC2D2A, CEP164, CEP83, CEP89, CLOCK, CREBBP, CRY1, CRY2, CSNK1E, FBF1, FBXW11, HMMR, KMT2A, MARK4, MKS1, MZT1, MZT2A, MZT2B, NEDD1, NME7, NPHP1, NPHP4, NUMA1, PER1, PER2, PER3, RAB11A, RAB3IP, RPGRIP1L, SCLT1, TCTN1, TCTN2, TCTN3, TMEM216, TMEM67, TPX2, TTBK2, TUBG1, TUBG2, TUBGCP2, TUBGCP3, TUBGCP4, TUBGCP5, TUBGCP6.
- CSNK1D is functionally linked, without direction, to [same complex] ACTR1A, AKAP9, ALMS1, AURKA, CCP110, CDK1, CDK5RAP2, CEP131, CEP135, CEP152, CEP162, CEP192, CEP250, CEP290, CEP41, CEP43, CEP57, CEP63, CEP70, CEP72, CEP76, CEP78, CEP97, CETN2, CKAP5, CLASP1, CNTRL, CPAP, DCTN1, DCTN2, DCTN3, DYNC1H1, DYNC1I2, DYNLL1, HAUS1, HAUS2, HAUS3, HAUS4, HAUS5, HAUS6, HAUS7, HAUS8, HSP90AA1, IQCB1, KIF24, MAPRE1, NDE1, NEK2, NINL, ODF2, OFD1, PAFAH1B1, PCM1, PCNT, PLK4, PPP2R1A, PRKAR2B, SDCCAG8, SFI1, SSNA1, TUBA1A, TUBA4A, TUBB, TUBB4A, TUBB4B.
- CSNK1D is functionally linked, without direction, to [same reaction] BUD23, TRAPPC2B.
- CSNK1D is inhibited by (-) [inhibition] CSNK2A3, PPP1CA, PPP1CB, PPP1CC.